Organism: Homo sapiens
Source: DisGeNet, disease

Members (2):
1. ANKRD26, MASTL

Category: THROMBOCYTOPENIA 2 (disorder)